Possible Homo sapiens genes, matched automatically to the figure's text: TRPV1, MTOR, ULK1, ULK2

Caption: Schematic representation of the signaling pathway mediated by CBD in SH-SY5Y cells. At 10 µM, CBD activates autophagy, resulting in the accumulation of LC3-II and increased presence of LC3-positive puncta. AM 251, AM 630 and CPZ antagonists abrogated the observed LC3-II accumulation, thus implicating canonical cannabinoids (CB1 and CB2) and TRPV1 receptors in CBD-mediated autophagy. Additionally, CBD activated the ERK1/2 signaling cascade by increasing phosphorylation at Tyr204/Thr202 after 10 min of CBD treatment but suppressed the PI3K/AKT pathway by reducing AKT phosphorylation at S473. On the other hand, CBD treatment did not change AMPK phosphorylation at Thr172 or the phosphorylation levels of autophagy-related proteins ULK1 (Ser757) and p70S6K (Thr389). In conclusion, our findings suggest that CBD-induced autophagy activation is dependent on ULK1 and occurs in an mTORC1 independent-manner. Furthermore, the effects on the ERK1/2 and PI3K/AKT pathways, which regulate cell survival and proliferation, indicate that CBD could elicit neuroprotective actions. The illustration was produced using smart servier medical art vectors for publications and presentations licensed under the Creative Commons (CC BY 3.0) available at smart.servier.com.
Paper: Cannabidiol induces autophagy via ERK1/2 activation in neural cells. Talita A. M. Vrechi, et al. Sci Rep. 2021;11:5434. PMC7940388, Figure 6
Pathway figure: Signaling pathway mediated by CBD in SH-SY5Y cells
